aucuparin biosynthesis

Organisms with evidence: Sorbus aucuparia, Malus domestica, Malus domestica
Source: PlantCyc 17.0

Reaction steps:
1. benzoyl-CoA + malonyl-CoA + H+ => 3,5-dihydroxybiphenyl + coenzyme A + CO2 (EC 2.3.1.177; 2.3.1.177-RXN)
   enzyme: 3,5-dihydroxybiphenyl synthase [Sorbus aucuparia], encoded by G-15331; evidence: PMID 14595561, 17109150, 19757094. Note: BIS1 is a type III polyketide synthase (PKS) found in members of the Maloideae, a subfamily of the Rosaceae that includes the economically valuable species apples and pears. The enzyme plays part in the biosynthesis of aucuparin, a phytoalexin that is involved in plant defense against microbial pathogens [PMID 14595561]. BIS1 expression is rapidly, strongly and transiently induced by exposing the plant cells to yeast extract. A cDNA of the BIS1 gene from Sorbus aucuparia was cloned and expressed in Escherichia coli as an N-terminal His6-tagged protein, and the recombinant protein was purified to homogeneity. The preferred starter substrate of the enzyme is benzoyl-CoA, which it condenses with three molecules of malonyl-CoA to give 3,5-dihydroxybiphenyl. While the enzyme can also accept salicyloyl-CoA and 3-hydroxybenzoyl-CoA, it acts differently with these substrates and the enzymatic products are not the corresponding trihydroxybiphenyls (producing 4-hydroxycoumarin and 3-hydroxybenzoyldiacetic acid lactone, respectively). Other biphenyl synthase enzymes from the same organism, encoded by the BIS2 and BIS3 genes, prefer salicyloyl-CoA as the substrate and are involved in synthesis of dicoumarol. The 3,5-dihydroxybiphenyl synthase (BIS) was localized to the surface of plasmodesmata by immunofluorescence in Sorbus aucuparia cell cultures elicited with the fire blight pathogen Erwinia amylovora.
2. S-adenosyl-L-methionine + 3,5-dihydroxybiphenyl => 3-hydroxy-5-methoxybiphenyl + S-adenosyl-L-homocysteine + H+ (EC 2.1.1; RXN-17181)
   enzyme: 3,5-dihydroxybiphenyl O-methyltransferase [Sorbus aucuparia], encoded by OMT1; evidence: PMID 11202436, 20802477, 26017378. Note: Using pinosylvin-3-O-methyltransferase (see pinosylvin metabolism) as probe, EST libraries and the genome of Malus x domestica a homolog gene (OMT1) putatively encoding a O-methyltransferase in the aucuparin biosynthesis was identified in Sorbus aucuparia. The gene was cloned, heterologously expressed in E. coli, purified to homogeneity and subjected to biochemical assays to determine substrate specificity and other enzyme-specific parameters. It could be shown that the recombinant expressed OMT1 encoded protein from Sorbus aucuparia acted regiospecifically and preferred 3,5-dihydroxybiphenyl as substrate to form 3-hydroxy-5-methoxybiphenyl. Protein and substrate docking models revealed that the OMT1 encoded protein could only catalyze one of the two meta-hydroxyl groups of 3,5-dihydroxybiphenyl because the other meta-hydroxyl group did bond with the carboxylate group of an amino acid residue of S-adenosyl-L-methionine, hence preventing further methylation of 3,5-dihydroxybiphenyl beyond the formation of 3-hydroxy-5-methoxybiphenyl. The product of this reaction, i.e. 3-hydroxy-5-methoxybiphenyl, did not accumulate due to the immediate subsequent hydroxylation and transiently accumulated noraucuparin instead. The expression pattern of OMT1 after elicitation was similar to 3,5-dihydroxybiphenyl synthase catalyzing the entrance reaction of the pathway. Utilizing immunofluorescence with both C- and N-terminal fused proteins expressed in Nicotiana benthamiana allowed the detection of the 3,5-dihydroxybiphenyl O-methyltransferase (OMT1) in the cytoplasm.
3. 3-hydroxy-5-methoxybiphenyl + a reduced [NADPH-hemoprotein reductase] + dioxygen => noraucuparin + an oxidized [NADPH-hemoprotein reductase] + H2O (EC 1.14.14; RXN-17182)
   enzyme: 3-hydroxy-5-methoxybiphenyl 4-hydroxylase, encoded by CYP736A163; evidence: PMID 25862456. Note: The cDNA putatively encoding for a biphenyl 4-hydroxylase (B4H) was identified in the Malus domesticus genome [PMID 20802477]. The transition zone of stems from Malus domesticys cv. Holsteiner Cox infected with the fire blight causing bacterium Erwinia amylovora was the source for isolating the gene which was found to belong to the cytochrome P450 group CYP736A. The gene CYP736A163 was heterologously expressed in Saccharomyces cerevisiae together with theSorbus aucuparia cytochrome P450 reductase (CPR) and the transformed microsomes harvested and subjected to biochemical assays. The coding sequence of the B4H from Malus domesticys cv. Holsteiner Cox showed 96.9% identity with 3-hydroxy-5-methoxybiphenyl 4-hydroxylase from Sorbus aucuparia and was demonstrated to exhibit the same absolute specificity towards 3-hydroxy-5-methoxybiphenyl to form noraucuparin, hence acted as 3-hydroxy-5-methoxybiphenyl 4-hydroxylase. Maximal expression of CYP736A163 was observed in the transition zone of infected trees where the neighboring healthy tissues showed reduced expression of the 3-hydroxy-5-methoxybiphenyl 4-hydroxylase encoding gene.
   enzyme: 3-hydroxy-5-methoxybiphenyl 4-hydroxylase, encoded by CYP736A163; evidence: PMID 25862456. Note: The cDNA putatively encoding for a biphenyl 4-hydroxylase (B4H) was identified in the Malus domesticus genome [PMID 20802477]. The transition zone of stems from Malus domesticys cv. Golden Delicous infected with the fire blight causing bacterium Erwinia amylovora was the source for isolating the gene which was found to belong to the cytochrome P450 group CYP736A. The gene CYP736A163 was heterologously expressed in Saccharomyces cerevisiae together with theSorbus aucuparia cytochrome P450 reductase (CPR) and the transformed microsomes harvested and subjected to biochemical assays. The coding sequence of the B4H from Malus domesticys cv. Golden Delicous showed 96.7% identity with 3-hydroxy-5-methoxybiphenyl 4-hydroxylase from Sorbus aucuparia and was demonstrated to exhibit the same absolute specificity towards 3-hydroxy-5-methoxybiphenyl to form noraucuparin, hence acted as 3-hydroxy-5-methoxybiphenyl 4-hydroxylase. Maximal expression of CYP736A163 was observed in the transition zone of infected trees where the neighboring healthy tissues showed reduced expression of the 3-hydroxy-5-methoxybiphenyl 4-hydroxylase encoding gene.
   enzyme: 3-hydroxy-5-methoxybiphenyl 4-hydroxylase [Sorbus aucuparia], encoded by CYP736A107; located in endoplasmic reticulum; evidence: PMID 25862456, 20802477, 24074553. Note: A suppression subtraction hybridization (SSH) cDNA library from rowan (Sorbus aucuparia) was used to screen for cytochrome P450 contigs and compared with the respective sequences in the Malus domesticus genome. Bioinformatic analysis of the identified cDNA in Sorbus aucuparia revealed the typical motifs and thus the affiliation of the enzyme to the cytochrome P450 group CYP736A. The identified gene (CYP736A107) was together with the cloned Sorbus aucuparia cytochrome P450 reductase (CPR) heterologously expressed in Saccharomyces cerevisiae. Microsomes of the transformed yeast were isolated and subjected to biochemical assays. It could be shown that the CYP736A107 encoded protein had absolute specificity for 3-hydroxy-5-methoxybiphenyl to yield noraucuparin and did not accept stilbenes or cinnamic acid derivatives. That 3-hydroxy-5-methoxybiphenyl serves as substrate for the 3-hydroxy-5-methoxybiphenyl 4-hydroxylase had been previously shown in cell-free extracts from elicitor treated Sorbus aucuparia cell cultures. Utilizing fluorescence reporter proteins fused to the 3-hydroxy-5-methoxybiphenyl 4-hydroxylase and expressed in Nicotiana benthamiana allowed to localize the enzyme to the endoplasmatic reticulum (ER). In addition, microsomes of Nicotiana benthamiana bearing the CYP736A107 encoded protein were also able to catalyze the 4-hydroxylation of 3-hydroxy-5-methoxybiphenyl to form noraucuparin which does not happen in untransformed Nicotiana benthamiana plants. The expression of CYP736A107 is very fast after the onset of the scrab causing fungus Venturia inaequalis and reaches a peak after four hours which is in accordance with the biphenyl synthase (BIS) expression profile.
4. S-adenosyl-L-methionine + noraucuparin => aucuparin + S-adenosyl-L-homocysteine + H+ (EC 2.1.1; RXN-17183)
   enzyme: noraucuparin O-methyltransferase [Sorbus aucuparia], encoded by OMT2; evidence: PMID 11202436, 20802477, 26017378. Note: Using pinosylvin-3-O-methyltransferase (see pinosylvin metabolism) as probe which is involved in stilbene formation, EST libraries and the genome of Malus x domestica a homolog gene (OMT2) putatively encoding a O-methyltransferase in the aucuparin biosynthesis was identified in Sorbus aucuparia. The gene was cloned, heterologously expressed in E. coli, purified to homogeneity and subjected to biochemical assays to determine substrate specificity and other enzyme-specific parameters. It could be shown that the recombinant expressed OMT2 encoded protein from Sorbus aucuparia acted regiospecifically and preferred noraucuparin as substrate to form aucuparin but also accepted other phenolic compounds such as 5-hydroxyferulate. Protein and substrate docking models confirmed that the OMT2 encoded protein preferred the methylation of the free meta-hydroxyl group of noraucuparin. The expression pattern of OMT2 is different from that of OMT1 and occurred slower, allowing the turnover of the accumulated noraucuparin into the final product of this pathway aucuparin. Utilizing immunofluorescence with both C- and N-terminal fused proteins expressed in Nicotiana benthamiana allowed the detection of the noraucuparin O-methyltransferase (OMT2) in the cytoplasm.

Genes (5): G-15331, OMT1, CYP736A163, CYP736A107, OMT2

Identifier: PWY-7739
Pathway class: Phytoalexin Biosynthesis
Expected taxonomic range: Amygdaloideae
References: PMID 22563359, 22377689, 20961041, 19699497, 21443632, 14595561, 17109150, 24074553, 26017378, 25862456

Summary:
The biphenyl aucuparin (this pathway) and various dibenzofurans have been found to be the major phytoalexins of economically important pome fruit trees like apple, pear, cherry, peach, plum and apricot [PMID 22563359]. Those phytoalexins are formed upon the attack of pathogens and seem to be restricted to a subfamily of the Rosaceae, i.e. the Maloideae. This plant family not only includes above mentioned fruit crops but also highly valuated ornamental plants such as rowan (Sorbus spp.), rose (Rosa spp.), hawthorn (Crataegus spp.) [PMID 22377689], Photinia glabra and Eriobotrya japonica as well as other family members with inherent medicinal properties such as the Asian Rhaphiolepsis umbellate. The most fatal diseases in apple, pears and other pome fruit trees are scab, caused by the fungus Venturia inaequalis, and fire blight induced by the bacterium Erwinia amylovora. Considering the worldwide production of apples (80 million tons) and pears (25 million tons) the economic loss caused by those pathogens can be devastating. The biphenyl aucuparin was first isolated from the heartwood of Sorbus aucuparia and has ever since become the favorite subject to investigate the aucuparin biosynthesis and dibenzofuran formation [PMID 20961041]. The biosynthesis of aucuparin is usually initiated by pathogenic attacks which cause the enhanced expression of the catalyzing enzymes. The pathway starts with the formation of 3,5-dihydroxybiphenyl by condensation with malonyl-CoA and the unusual starter unit benzoyl-CoA catalyzed by the 3,5-dihydroxybiphenyl synthase [PMID 14595561, 17109150, 19699497]. The following steps in the pathway, a O-methylation followed by a 4-hydroxylation and another O-methylation have been elucidated by feeding experiments in pathogen-elicited Sorbus aucuparia cell cultures [PMID 24074553]. The two separate O-methylations are carried out by the 3,5-dihydroxybiphenyl O-methyltransferase (OMT1) and the noraucuparin O-methyltransferase (OMT2), where the former produces 3-hydroxy-5-methoxybiphenyl, the substrate for the subsequent 4-hydroxylation, and the latter methoxylated noraucuparin to form the final product of the pathway aucuparin [PMID 26017378]. The intermediary 4-hydroxylation of 3-hydroxy-5-methoxybiphenyl to yield noraucuparin is catalyzed by the 3-hydroxy-5-methoxybiphenyl 4-hydroxylase (CYP736A107) in Sorbus aucuparia and by two homologs from Malus domestica cv. Golden Delicious and Malus domestica cv. Holsteiner Cox [PMID 25862456]. All three enzymes belong to the cytochrome P450 group of CYP736A which is one of the 59 CYP families that constitute 1% of all protein-coding genes [PMID 21443632]. The localization of the biphenyl synthase (BIP1) to plasmodesmata, the O-methyltransferases (OMT1 and OMT2) to the cytoplasm [PMID 26017378] and the 4-hydroxylase to ER [PMID 25862456] brings all catalyzing enzyme into close proximity to each other which has prompted the notion of a metabolon functioning in the aucuparin biosynthesis [PMID 25862456].
